EC 3.1.3.35: thymidylate 5'-phosphatase

Other names: thymidylate 5'-nucleotidase
Class: Hydrolases (EC 3.-.-.-) > Acting on ester bonds (EC 3.1.-.-) > Phosphoric monoester hydrolases (EC 3.1.3.-)
Reaction catalysed:
- dTMP + H2O = thymidine + phosphate
Rhea reactions: dTMP + H2O = thymidine + phosphate (RHEA:11080)
Comments:
- Acts on 5-methyl-dCMP and on TMP, but more slowly than on dTMP.
Cofactors recorded on its proteins: Zn(2+) (4)

Swiss-Prot proteins (4 in 4 organisms):
- Bos taurus (Bovine): NT5E (Q05927)
- Homo sapiens (Human): NT5E (P21589)
- Mus musculus (Mouse): Nt5e (Q61503)
- Rattus norvegicus (Rat): Nt5e (P21588)
